Mir208b (MGI:MGI:3718461)
Organism: Mus musculus
Type: Gene Ontology causal activity model

Annotated activities:
- Mir208b has RNA polymerase II cis-regulatory region sequence-specific DNA binding [direct assay: PMID 24137001]
- Mir208b has chromatin binding [direct assay: PMID 24137001]
- Mir208b acts causally upstream of or within regulation of gene expression [mutant phenotype: PMID 19922871, PMID 24137001]
- Mir208b acts causally upstream of or within cellular response to trichostatin A [direct assay: PMID 24137001]
- Mir208b acts causally upstream of or within cardiac muscle hypertrophy in response to stress [direct assay: PMID 24137001]
- Mir208b acts causally upstream of or within establishment of protein localization to chromatin [mutant phenotype: PMID 24137001]
- Mir208b acts causally upstream of or within muscle cell development [mutant phenotype: PMID 19922871]
- Mir208b acts causally upstream of or within chromatin organization [genetic interaction, mutant phenotype: PMID 24137001]
- Mir208b acts causally upstream of or within negative regulation of gene expression [direct assay: PMID 19726871]
- Mir208b has protein binding; input Ezh2 [physical interaction: PMID 24137001]
Other statements:
- Mir208b (located in cytosol) [direct assay: PMID 24137001]
- Mir208b (located in nucleus) [direct assay: PMID 24137001]